LINP1 (Homo sapiens): relations recorded in Comparative Toxicogenomics Database

LINP1 is affected by benzo[e]pyrene [PMID 30157460]; methapyrilene [PMID 30157460]; sodium arsenite [PMID 34032870].